Pilrb2
Organism: Mus musculus
Protein name: Paired immunoglobulin-like type 2 receptor beta-2

Ligands in cell-cell communication lists:
1. Cd99 (CD99 antigen): listed by CellChatDB v2; CD99 signalling; cell-cell contact; PMID 18234675